TRIM21
Organism: Homo sapiens
Identifier: P19474
Protein name: E3 ubiquitin-protein ligase TRIM21

Regulation collected from pathway and interaction resources:
1. BIRC6+RPS27A complex activates TRIM21 [SIGNOR; PMID 34199813]
2. BIRC6+UBA52 complex activates TRIM21 [SIGNOR; PMID 34199813]
3. BIRC6+UBB complex activates TRIM21 [SIGNOR; PMID 34199813]
4. BIRC6+UBC complex activates TRIM21 [SIGNOR; PMID 34199813]
5. GNAO1 (Guanine nucleotide-binding protein G(o) subunit alpha) activates (majority of sources) or inhibits TRIM21 [SIGNOR; PMID 39580518]
6. RPS27A+UBE2A complex activates TRIM21 [SIGNOR; PMID 34199813]
7. RPS27A+UBE2B complex activates TRIM21 [SIGNOR; PMID 34199813]
8. RPS27A+UBE2C complex activates TRIM21 [SIGNOR; PMID 34199813]
9. RPS27A+UBE2D1 complex activates TRIM21 [SIGNOR; PMID 34199813]
10. RPS27A+UBE2D2 complex activates TRIM21 [SIGNOR; PMID 34199813]
11. RPS27A+UBE2D3 complex activates TRIM21 [SIGNOR; PMID 34199813]
12. RPS27A+UBE2D4 complex activates TRIM21 [SIGNOR; PMID 34199813]
13. RPS27A+UBE2E1 complex activates TRIM21 [SIGNOR; PMID 34199813]
14. RPS27A+UBE2E2 complex activates TRIM21 [SIGNOR; PMID 34199813]
15. RPS27A+UBE2E3 complex activates TRIM21 [SIGNOR; PMID 34199813]
16. RPS27A+UBE2G1 complex activates TRIM21 [SIGNOR; PMID 34199813]
17. RPS27A+UBE2G2 complex activates TRIM21 [SIGNOR; PMID 34199813]
18. RPS27A+UBE2H complex activates TRIM21 [SIGNOR; PMID 34199813]
19. RPS27A+UBE2I complex activates TRIM21 [SIGNOR; PMID 34199813]
20. RPS27A+UBE2J1 complex activates TRIM21 [SIGNOR; PMID 34199813]
21. RPS27A+UBE2J2 complex activates TRIM21 [SIGNOR; PMID 34199813]
22. RPS27A+UBE2K complex activates TRIM21 [SIGNOR; PMID 34199813]
23. RPS27A+UBE2L3 complex activates TRIM21 [SIGNOR; PMID 34199813]
24. RPS27A+UBE2L5 complex activates TRIM21 [SIGNOR; PMID 34199813]
25. RPS27A+UBE2L6 complex activates TRIM21 [SIGNOR; PMID 34199813]
26. RPS27A+UBE2M complex activates TRIM21 [SIGNOR; PMID 34199813]
27. RPS27A+UBE2N complex activates TRIM21 [SIGNOR; PMID 34199813]
28. RPS27A+UBE2NL complex activates TRIM21 [SIGNOR; PMID 34199813]
29. RPS27A+UBE2Q1 complex activates TRIM21 [SIGNOR; PMID 34199813]
30. RPS27A+UBE2Q2 complex activates TRIM21 [SIGNOR; PMID 34199813]
31. RPS27A+UBE2R2 complex activates TRIM21 [SIGNOR; PMID 34199813]
32. RPS27A+UBE2S complex activates TRIM21 [SIGNOR; PMID 34199813]
33. RPS27A+UBE2T complex activates TRIM21 [SIGNOR; PMID 34199813]
34. RPS27A+UBE2U complex activates TRIM21 [SIGNOR; PMID 34199813]
35. RPS27A+UBE2V1 complex activates TRIM21 [SIGNOR; PMID 34199813]
36. RPS27A+UBE2V2 complex activates TRIM21 [SIGNOR; PMID 34199813]
37. RPS27A+UBE2W complex activates TRIM21 [SIGNOR; PMID 34199813]
38. RPS27A+UBE2Z complex activates TRIM21 [SIGNOR; PMID 34199813]
39. UBA52+UBE2A complex activates TRIM21 [SIGNOR; PMID 34199813]
40. UBA52+UBE2B complex activates TRIM21 [SIGNOR; PMID 34199813]
41. UBA52+UBE2C complex activates TRIM21 [SIGNOR; PMID 34199813]
42. UBA52+UBE2D1 complex activates TRIM21 [SIGNOR; PMID 34199813]
43. UBA52+UBE2D2 complex activates TRIM21 [SIGNOR; PMID 34199813]
44. UBA52+UBE2D3 complex activates TRIM21 [SIGNOR; PMID 34199813]
45. UBA52+UBE2D4 complex activates TRIM21 [SIGNOR; PMID 34199813]
46. UBA52+UBE2E1 complex activates TRIM21 [SIGNOR; PMID 34199813]
47. UBA52+UBE2E2 complex activates TRIM21 [SIGNOR; PMID 34199813]
48. UBA52+UBE2E3 complex activates TRIM21 [SIGNOR; PMID 34199813]
49. UBA52+UBE2G1 complex activates TRIM21 [SIGNOR; PMID 34199813]
50. UBA52+UBE2G2 complex activates TRIM21 [SIGNOR; PMID 34199813]
51. UBA52+UBE2H complex activates TRIM21 [SIGNOR; PMID 34199813]
52. UBA52+UBE2I complex activates TRIM21 [SIGNOR; PMID 34199813]
53. UBA52+UBE2J1 complex activates TRIM21 [SIGNOR; PMID 34199813]
54. UBA52+UBE2J2 complex activates TRIM21 [SIGNOR; PMID 34199813]
55. UBA52+UBE2K complex activates TRIM21 [SIGNOR; PMID 34199813]
56. UBA52+UBE2L3 complex activates TRIM21 [SIGNOR; PMID 34199813]
57. UBA52+UBE2L5 complex activates TRIM21 [SIGNOR; PMID 34199813]
58. UBA52+UBE2L6 complex activates TRIM21 [SIGNOR; PMID 34199813]
59. UBA52+UBE2M complex activates TRIM21 [SIGNOR; PMID 34199813]
60. UBA52+UBE2N complex activates TRIM21 [SIGNOR; PMID 34199813]
61. UBA52+UBE2NL complex activates TRIM21 [SIGNOR; PMID 34199813]
62. UBA52+UBE2Q1 complex activates TRIM21 [SIGNOR; PMID 34199813]
63. UBA52+UBE2Q2 complex activates TRIM21 [SIGNOR; PMID 34199813]
64. UBA52+UBE2R2 complex activates TRIM21 [SIGNOR; PMID 34199813]
65. UBA52+UBE2S complex activates TRIM21 [SIGNOR; PMID 34199813]
66. UBA52+UBE2T complex activates TRIM21 [SIGNOR; PMID 34199813]
67. UBA52+UBE2U complex activates TRIM21 [SIGNOR; PMID 34199813]
68. UBA52+UBE2V1 complex activates TRIM21 [SIGNOR; PMID 34199813]
69. UBA52+UBE2V2 complex activates TRIM21 [SIGNOR; PMID 34199813]
70. UBA52+UBE2W complex activates TRIM21 [SIGNOR; PMID 34199813]
71. UBA52+UBE2Z complex activates TRIM21 [SIGNOR; PMID 34199813]
72. UBB+UBE2A complex activates TRIM21 [SIGNOR; PMID 34199813]
73. UBB+UBE2B complex activates TRIM21 [SIGNOR; PMID 34199813]
74. UBB+UBE2C complex activates TRIM21 [SIGNOR; PMID 34199813]
75. UBB+UBE2D1 complex activates TRIM21 [SIGNOR; PMID 34199813]
76. UBB+UBE2D2 complex activates TRIM21 [SIGNOR; PMID 34199813]
77. UBB+UBE2D3 complex activates TRIM21 [SIGNOR; PMID 34199813]
78. UBB+UBE2D4 complex activates TRIM21 [SIGNOR; PMID 34199813]
79. UBB+UBE2E1 complex activates TRIM21 [SIGNOR; PMID 34199813]
80. UBB+UBE2E2 complex activates TRIM21 [SIGNOR; PMID 34199813]
81. UBB+UBE2E3 complex activates TRIM21 [SIGNOR; PMID 34199813]
82. UBB+UBE2G1 complex activates TRIM21 [SIGNOR; PMID 34199813]
83. UBB+UBE2G2 complex activates TRIM21 [SIGNOR; PMID 34199813]
84. UBB+UBE2H complex activates TRIM21 [SIGNOR; PMID 34199813]
85. UBB+UBE2I complex activates TRIM21 [SIGNOR; PMID 34199813]
86. UBB+UBE2J1 complex activates TRIM21 [SIGNOR; PMID 34199813]
87. UBB+UBE2J2 complex activates TRIM21 [SIGNOR; PMID 34199813]
88. UBB+UBE2K complex activates TRIM21 [SIGNOR; PMID 34199813]
89. UBB+UBE2L3 complex activates TRIM21 [SIGNOR; PMID 34199813]
90. UBB+UBE2L5 complex activates TRIM21 [SIGNOR; PMID 34199813]
91. UBB+UBE2L6 complex activates TRIM21 [SIGNOR; PMID 34199813]
92. UBB+UBE2M complex activates TRIM21 [SIGNOR; PMID 34199813]
93. UBB+UBE2N complex activates TRIM21 [SIGNOR; PMID 34199813]
94. UBB+UBE2NL complex activates TRIM21 [SIGNOR; PMID 34199813]
95. UBB+UBE2Q1 complex activates TRIM21 [SIGNOR; PMID 34199813]
96. UBB+UBE2Q2 complex activates TRIM21 [SIGNOR; PMID 34199813]
97. UBB+UBE2R2 complex activates TRIM21 [SIGNOR; PMID 34199813]
98. UBB+UBE2S complex activates TRIM21 [SIGNOR; PMID 34199813]
99. UBB+UBE2T complex activates TRIM21 [SIGNOR; PMID 34199813]
100. UBB+UBE2U complex activates TRIM21 [SIGNOR; PMID 34199813]
101. UBB+UBE2V1 complex activates TRIM21 [SIGNOR; PMID 34199813]
102. UBB+UBE2V2 complex activates TRIM21 [SIGNOR; PMID 34199813]
103. UBB+UBE2W complex activates TRIM21 [SIGNOR; PMID 34199813]
104. UBB+UBE2Z complex activates TRIM21 [SIGNOR; PMID 34199813]
105. UBC+UBE2A complex activates TRIM21 [SIGNOR; PMID 34199813]
106. UBC+UBE2B complex activates TRIM21 [SIGNOR; PMID 34199813]
107. UBC+UBE2C complex activates TRIM21 [SIGNOR; PMID 34199813]
108. UBC+UBE2D1 complex activates TRIM21 [SIGNOR; PMID 34199813]
109. UBC+UBE2D2 complex activates TRIM21 [SIGNOR; PMID 34199813]
110. UBC+UBE2D3 complex activates TRIM21 [SIGNOR; PMID 34199813]
111. UBC+UBE2D4 complex activates TRIM21 [SIGNOR; PMID 34199813]
112. UBC+UBE2E1 complex activates TRIM21 [SIGNOR; PMID 34199813]
113. UBC+UBE2E2 complex activates TRIM21 [SIGNOR; PMID 34199813]
114. UBC+UBE2E3 complex activates TRIM21 [SIGNOR; PMID 34199813]
115. UBC+UBE2G1 complex activates TRIM21 [SIGNOR; PMID 34199813]
116. UBC+UBE2G2 complex activates TRIM21 [SIGNOR; PMID 34199813]
117. UBC+UBE2H complex activates TRIM21 [SIGNOR; PMID 34199813]
118. UBC+UBE2I complex activates TRIM21 [SIGNOR; PMID 34199813]
119. UBC+UBE2J1 complex activates TRIM21 [SIGNOR; PMID 34199813]
120. UBC+UBE2J2 complex activates TRIM21 [SIGNOR; PMID 34199813]
121. UBC+UBE2K complex activates TRIM21 [SIGNOR; PMID 34199813]
122. UBC+UBE2L3 complex activates TRIM21 [SIGNOR; PMID 34199813]
123. UBC+UBE2L5 complex activates TRIM21 [SIGNOR; PMID 34199813]
124. UBC+UBE2L6 complex activates TRIM21 [SIGNOR; PMID 34199813]
125. UBC+UBE2M complex activates TRIM21 [SIGNOR; PMID 34199813]
126. UBC+UBE2N complex activates TRIM21 [SIGNOR; PMID 34199813]
127. UBC+UBE2NL complex activates TRIM21 [SIGNOR; PMID 34199813]
128. UBC+UBE2Q1 complex activates TRIM21 [SIGNOR; PMID 34199813]
129. UBC+UBE2Q2 complex activates TRIM21 [SIGNOR; PMID 34199813]
130. UBC+UBE2R2 complex activates TRIM21 [SIGNOR; PMID 34199813]
131. UBC+UBE2S complex activates TRIM21 [SIGNOR; PMID 34199813]
132. UBC+UBE2T complex activates TRIM21 [SIGNOR; PMID 34199813]
133. UBC+UBE2U complex activates TRIM21 [SIGNOR; PMID 34199813]
134. UBC+UBE2V1 complex activates TRIM21 [SIGNOR; PMID 34199813]
135. UBC+UBE2V2 complex activates TRIM21 [SIGNOR; PMID 34199813]
136. UBC+UBE2W complex activates TRIM21 [SIGNOR; PMID 34199813]
137. UBC+UBE2Z complex activates TRIM21 [SIGNOR; PMID 34199813]
138. Signalling regulators without a cited paper, each activates TRIM21: MAP2K7 [Wang]
139. ESR1 (Estrogen receptor) induces transcription of TRIM21 [ExTRI, NTNU.Curated; PMID 24449583]
140. NFKB1 (Nuclear factor NF-kappa-B p105 subunit) induces transcription of TRIM21 [ARACNe-GTEx, TRRUST, DoRothEA confidence D; PMID 23391827]
141. RELA (Transcription factor p65) induces transcription of TRIM21 [TRRUST, DoRothEA confidence D; PMID 23391827]
142. Binding partners, no direction known: APC [SPIKE; PMID 20936779]; CFTR [HINT, IntAct; PMID 26618866, 29924966]; GRAP [HuRI, IntAct; PMID 25416956, 32296183]; IRF3 [BioGRID, HINT, InnateDB; PMID 22479513, 18641315, 19265157]; NIF3L1 [HPRD, SPIKE; PMID 16189514, 16713569]; TRIM21 [BioGRID, HINT, HPRD, HuRI, IntAct, Lit-BM-17; PMID 15916807, 11331580, 16297862, 16403452, 17156811, 18022694, 21045130, 22829933, 29667579, 31160341, 31582740, 33619271, 36807144, 37061529, 22493164, 25416956, 32296183]; TRIM39 [HuRI, IntAct; PMID 22493164, 25416956]; TXN2 [HuRI, IntAct; PMID 25416956, 32296183]; UBC [BioGRID, HINT; PMID 23455675, 18022694, 21045130, 31582740, 36807144]; USP4 [BioGRID, HINT, HPRD, Lit-BM-17; PMID 11461834, 16403452, 16472766, 23105109]; YWHAG [DOMINO, SPIKE; PMID 15324660]; YWHAZ [DOMINO, HINT, HPRD, SPIKE; PMID 15324660, 29673441]

Intercellular roles and location: intracellular, receptor